A mathematical model (Saccharomyces cerevisiae)

- function_90(Keq_r_0357, Vmax_r_0357, intracellular, kmp_s_0569r_0357, kmp_s_0763_br_0357, kmp_s_1434_br_0357, kms_s_0430r_0357, kms_s_0624r_0357, s_0430, s_0569, s_0624, s_0763_b, s_1434_b) = Vmax_r_0357 * (1 / kms_s_0430r_0357)^1 * (1 / kms_s_0624r_0357)^1 * (s_0430^1 * s_0624^1 - s_0569^1 * s_0763_b^1 * s_1434_b^1 / Keq_r_0357) / ((1 + s_0430 / kms_s_0430r_0357) * (1 + s_0624 / kms_s_0624r_0357) + (1 + s_0569 / kmp_s_0569r_0357) * (1 + s_0763_b / kmp_s_0763_br_0357) * (1 + s_1434_b / kmp_s_1434_br_0357) - 1) / intracellular
- function_91(Keq_r_0360, Vmax_r_0360, intracellular, kmp_s_0446r_0360, kmp_s_0564r_0360, kms_s_0400r_0360, kms_s_0562r_0360, s_0400, s_0446, s_0562, s_0564) = Vmax_r_0360 * (1 / kms_s_0400r_0360)^1 * (1 / kms_s_0562r_0360)^1 * (s_0400^1 * s_0562^1 - s_0446^1 * s_0564^1 / Keq_r_0360) / ((1 + s_0400 / kms_s_0400r_0360) * (1 + s_0562 / kms_s_0562r_0360) + (1 + s_0446 / kmp_s_0446r_0360) * (1 + s_0564 / kmp_s_0564r_0360) - 1) / intracellular
- function_92(Keq_r_0362, Vmax_r_0362, intracellular, kmp_s_0446r_0362, kmp_s_0593r_0362, kms_s_0400r_0362, kms_s_0591r_0362, s_0400, s_0446, s_0591, s_0593) = Vmax_r_0362 * (1 / kms_s_0400r_0362)^1 * (1 / kms_s_0591r_0362)^1 * (s_0400^1 * s_0591^1 - s_0446^1 * s_0593^1 / Keq_r_0362) / ((1 + s_0400 / kms_s_0400r_0362) * (1 + s_0591 / kms_s_0591r_0362) + (1 + s_0446 / kmp_s_0446r_0362) * (1 + s_0593 / kmp_s_0593r_0362) - 1) / intracellular
- function_93(Keq_r_0370, Vmax_r_0370, intracellular, kmp_s_0514r_0370, kmp_s_0763_br_0370, kmp_s_1399r_0370, kms_s_0386r_0370, kms_s_0596r_0370, s_0386, s_0514, s_0596, s_0763_b, s_1399) = Vmax_r_0370 * (1 / kms_s_0386r_0370)^1 * (1 / kms_s_0596r_0370)^1 * (s_0386^1 * s_0596^1 - s_0514^1 * s_0763_b^4 * s_1399^1 / Keq_r_0370) / ((1 + s_0386 / kms_s_0386r_0370) * (1 + s_0596 / kms_s_0596r_0370) + (1 + s_0514 / kmp_s_0514r_0370) * (1 + s_0763_b / kmp_s_0763_br_0370) * (1 + s_1399 / kmp_s_1399r_0370) - 1) / intracellular
- function_36(Keq_r_0159, Vmax_r_0159, intracellular, kmp_s_0393r_0159, kmp_s_0917r_0159, kms_s_1290r_0159, kms_s_1434_br_0159, s_0393, s_0917, s_1290, s_1434_b) = Vmax_r_0159 * (1 / kms_s_1290r_0159)^1 * (1 / kms_s_1434_br_0159)^1 * (s_1290^1 * s_1434_b^1 - s_0393^1 * s_0917^1 / Keq_r_0159) / ((1 + s_1290 / kms_s_1290r_0159) * (1 + s_1434_b / kms_s_1434_br_0159) + (1 + s_0393 / kmp_s_0393r_0159) * (1 + s_0917 / kmp_s_0917r_0159) - 1) / intracellular
- function_37(Keq_r_0163, Vmax_r_0163, intracellular, kmp_s_0434r_0163, kmp_s_0446r_0163, kms_s_0400r_0163, s_0400, s_0434, s_0446) = Vmax_r_0163 * (1 / kms_s_0400r_0163)^2 * (s_0400^2 - s_0434^1 * s_0446^1 / Keq_r_0163) / (1 + s_0400 / kms_s_0400r_0163 + (1 + s_0434 / kmp_s_0434r_0163) * (1 + s_0446 / kmp_s_0446r_0163) - 1) / intracellular
- function_38(Keq_r_0165, Vmax_r_0165, intracellular, kmp_s_0434r_0165, kmp_s_0755r_0165, kms_s_0400r_0165, kms_s_0706r_0165, s_0400, s_0434, s_0706, s_0755) = Vmax_r_0165 * (1 / kms_s_0400r_0165)^1 * (1 / kms_s_0706r_0165)^1 * (s_0400^1 * s_0706^1 - s_0434^1 * s_0755^1 / Keq_r_0165) / ((1 + s_0400 / kms_s_0400r_0165) * (1 + s_0706 / kms_s_0706r_0165) + (1 + s_0434 / kmp_s_0434r_0165) * (1 + s_0755 / kmp_s_0755r_0165) - 1) / intracellular
- function_39(Keq_r_0169, Vmax_r_0169, intracellular, kmp_s_0317r_0169, kmp_s_0692r_0169, kms_s_0009r_0169, s_0009, s_0317, s_0692) = Vmax_r_0169 * (1 / kms_s_0009r_0169)^1 * (s_0009^1 - s_0317^1 * s_0692^1 / Keq_r_0169) / (1 + s_0009 / kms_s_0009r_0169 + (1 + s_0317 / kmp_s_0317r_0169) * (1 + s_0692 / kmp_s_0692r_0169) - 1) / intracellular
- function_40(Keq_r_0170, Vmax_r_0170, intracellular, kmp_s_0706r_0170, kmp_s_0763_br_0170, kmp_s_1053r_0170, kmp_s_1207r_0170, kms_s_0755r_0170, kms_s_0816r_0170, kms_s_0881r_0170, s_0706, s_0755, s_0763_b, s_0816, s_0881, s_1053, s_1207) = Vmax_r_0170 * (1 / kms_s_0755r_0170)^1 * (1 / kms_s_0816r_0170)^1 * (1 / kms_s_0881r_0170)^1 * (s_0755^1 * s_0816^1 * s_0881^1 - s_0706^1 * s_0763_b^2 * s_1053^1 * s_1207^1 / Keq_r_0170) / ((1 + s_0755 / kms_s_0755r_0170) * (1 + s_0816 / kms_s_0816r_0170) * (1 + s_0881 / kms_s_0881r_0170) + (1 + s_0706 / kmp_s_0706r_0170) * (1 + s_0763_b / kmp_s_0763_br_0170) * (1 + s_1053 / kmp_s_1053r_0170) * (1 + s_1207 / kmp_s_1207r_0170) - 1) / intracellular
- function_41(Keq_r_0171, Vmax_r_0171, intracellular, kmp_s_0434r_0171, kmp_s_0692r_0171, kms_s_1053r_0171, s_0434, s_0692, s_1053) = Vmax_r_0171 * (1 / kms_s_1053r_0171)^1 * (s_1053^1 - s_0434^1 * s_0692^1 / Keq_r_0171) / (1 + s_1053 / kms_s_1053r_0171 + (1 + s_0434 / kmp_s_0434r_0171) * (1 + s_0692 / kmp_s_0692r_0171) - 1) / intracellular
- function_42(Keq_r_0172, Vmax_r_0172, intracellular, kmp_s_0206r_0172, kmp_s_0400r_0172, kmp_s_0763_br_0172, kms_s_0304r_0172, kms_s_0446r_0172, s_0206, s_0304, s_0400, s_0446, s_0763_b) = Vmax_r_0172 * (1 / kms_s_0304r_0172)^1 * (1 / kms_s_0446r_0172)^1 * (s_0304^1 * s_0446^1 - s_0206^1 * s_0400^1 * s_0763_b^1 / Keq_r_0172) / ((1 + s_0304 / kms_s_0304r_0172) * (1 + s_0446 / kms_s_0446r_0172) + (1 + s_0206 / kmp_s_0206r_0172) * (1 + s_0400 / kmp_s_0400r_0172) * (1 + s_0763_b / kmp_s_0763_br_0172) - 1) / intracellular
- function_43(Keq_r_0174, Vmax_r_0174, intracellular, kmp_s_0740r_0174, kmp_s_1277r_0174, kms_s_0749r_0174, kms_s_0863r_0174, s_0740, s_0749, s_0863, s_1277) = Vmax_r_0174 * (1 / kms_s_0749r_0174)^1 * (1 / kms_s_0863r_0174)^1 * (s_0749^1 * s_0863^1 - s_0740^1 * s_1277^1 / Keq_r_0174) / ((1 + s_0749 / kms_s_0749r_0174) * (1 + s_0863 / kms_s_0863r_0174) + (1 + s_0740 / kmp_s_0740r_0174) * (1 + s_1277 / kmp_s_1277r_0174) - 1) / intracellular
- function_44(Keq_r_0183, Vmax_r_0183, intracellular, kmp_s_0650r_0183, kmp_s_1082r_0183, kms_s_0366r_0183, kms_s_0763_br_0183, kms_s_1087r_0183, s_0366, s_0650, s_0763_b, s_1082, s_1087) = Vmax_r_0183 * (1 / kms_s_0366r_0183)^1 * (1 / kms_s_0763_br_0183)^1 * (1 / kms_s_1087r_0183)^1 * (s_0366^1 * s_0763_b^1 * s_1087^1 - s_0650^1 * s_1082^1 / Keq_r_0183) / ((1 + s_0366 / kms_s_0366r_0183) * (1 + s_0763_b / kms_s_0763_br_0183) * (1 + s_1087 / kms_s_1087r_0183) + (1 + s_0650 / kmp_s_0650r_0183) * (1 + s_1082 / kmp_s_1082r_0183) - 1) / intracellular
- function_45(Keq_r_0191, Vmax_r_0191, intracellular, kmp_s_0369r_0191, kmp_s_0763_br_0191, kmp_s_1096r_0191, kms_s_0366r_0191, kms_s_1091r_0191, kms_s_1434_br_0191, s_0366, s_0369, s_0763_b, s_1091, s_1096, s_1434_b) = Vmax_r_0191 * (1 / kms_s_0366r_0191)^1 * (1 / kms_s_1091r_0191)^1 * (1 / kms_s_1434_br_0191)^1 * (s_0366^1 * s_1091^1 * s_1434_b^1 - s_0369^1 * s_0763_b^2 * s_1096^1 / Keq_r_0191) / ((1 + s_0366 / kms_s_0366r_0191) * (1 + s_1091 / kms_s_1091r_0191) * (1 + s_1434_b / kms_s_1434_br_0191) + (1 + s_0369 / kmp_s_0369r_0191) * (1 + s_0763_b / kmp_s_0763_br_0191) * (1 + s_1096 / kmp_s_1096r_0191) - 1) / intracellular
- function_46(Keq_r_0213, Vmax_r_0213, intracellular, kmp_s_0419r_0213, kmp_s_0763_br_0213, kmp_s_1411r_0213, kms_s_0410r_0213, kms_s_1415r_0213, s_0410, s_0419, s_0763_b, s_1411, s_1415) = Vmax_r_0213 * (1 / kms_s_0410r_0213)^1 * (1 / kms_s_1415r_0213)^1 * (s_0410^1 * s_1415^1 - s_0419^1 * s_0763_b^1 * s_1411^1 / Keq_r_0213) / ((1 + s_0410 / kms_s_0410r_0213) * (1 + s_1415 / kms_s_1415r_0213) + (1 + s_0419 / kmp_s_0419r_0213) * (1 + s_0763_b / kmp_s_0763_br_0213) * (1 + s_1411 / kmp_s_1411r_0213) - 1) / intracellular
- function_47(Keq_r_0220, Vmax_r_0220, intracellular, kmp_s_0605r_0220, kmp_s_1066r_0220, kms_s_0331r_0220, kms_s_0439r_0220, s_0331, s_0439, s_0605, s_1066) = Vmax_r_0220 * (1 / kms_s_0331r_0220)^1 * (1 / kms_s_0439r_0220)^1 * (s_0331^1 * s_0439^1 - s_0605^1 * s_1066^1 / Keq_r_0220) / ((1 + s_0331 / kms_s_0331r_0220) * (1 + s_0439 / kms_s_0439r_0220) + (1 + s_0605 / kmp_s_0605r_0220) * (1 + s_1066 / kmp_s_1066r_0220) - 1) / intracellular
- function_48(Keq_r_0221, Vmax_r_0221, intracellular, kmp_s_0439r_0221, kmp_s_0763_br_0221, kmp_s_0899r_0221, kmp_s_1277r_0221, kms_s_0500r_0221, kms_s_0907r_0221, s_0439, s_0500, s_0763_b, s_0899, s_0907, s_1277) = Vmax_r_0221 * (1 / kms_s_0500r_0221)^1 * (1 / kms_s_0907r_0221)^1 * (s_0500^1 * s_0907^1 - s_0439^1 * s_0763_b^1 * s_0899^1 * s_1277^1 / Keq_r_0221) / ((1 + s_0500 / kms_s_0500r_0221) * (1 + s_0907 / kms_s_0907r_0221) + (1 + s_0439 / kmp_s_0439r_0221) * (1 + s_0763_b / kmp_s_0763_br_0221) * (1 + s_0899 / kmp_s_0899r_0221) * (1 + s_1277 / kmp_s_1277r_0221) - 1) / intracellular
- function_49(Keq_r_0225, Vmax_r_0225, intracellular, kmp_s_0692r_0225, kmp_s_0873r_0225, kms_s_0017r_0225, s_0017, s_0692, s_0873) = Vmax_r_0225 * (1 / kms_s_0017r_0225)^1 * (s_0017^1 - s_0692^1 * s_0873^1 / Keq_r_0225) / (1 + s_0017 / kms_s_0017r_0225 + (1 + s_0692 / kmp_s_0692r_0225) * (1 + s_0873 / kmp_s_0873r_0225) - 1) / intracellular
- function_50(Keq_r_0226, Vmax_r_0226, intracellular, kmp_s_0017r_0226, kmp_s_0434r_0226, kmp_s_0605r_0226, kmp_s_0763_br_0226, kms_s_0446r_0226, kms_s_0881r_0226, kms_s_0887r_0226, s_0017, s_0434, s_0446, s_0605, s_0763_b, s_0881, s_0887) = Vmax_r_0226 * (1 / kms_s_0446r_0226)^1 * (1 / kms_s_0881r_0226)^1 * (1 / kms_s_0887r_0226)^1 * (s_0446^1 * s_0881^1 * s_0887^1 - s_0017^1 * s_0434^1 * s_0605^1 * s_0763_b^1 / Keq_r_0226) / ((1 + s_0446 / kms_s_0446r_0226) * (1 + s_0881 / kms_s_0881r_0226) * (1 + s_0887 / kms_s_0887r_0226) + (1 + s_0017 / kmp_s_0017r_0226) * (1 + s_0434 / kmp_s_0434r_0226) * (1 + s_0605 / kmp_s_0605r_0226) * (1 + s_0763_b / kmp_s_0763_br_0226) - 1) / intracellular
- function_51(Keq_r_0229, Vmax_r_0229, intracellular, kmp_s_0434r_0229, kmp_s_0605r_0229, kmp_s_0763_br_0229, kmp_s_0877r_0229, kmp_s_0899r_0229, kms_s_0446r_0229, kms_s_0881r_0229, kms_s_0907r_0229, kms_s_1434_br_0229, s_0434, s_0446, s_0605, s_0763_b, s_0877, s_0881, s_0899, s_0907, s_1434_b) = Vmax_r_0229 * (1 / kms_s_0446r_0229)^1 * (1 / kms_s_0881r_0229)^1 * (1 / kms_s_0907r_0229)^1 * (1 / kms_s_1434_br_0229)^1 * (s_0446^1 * s_0881^1 * s_0907^1 * s_1434_b^1 - s_0434^1 * s_0605^1 * s_0763_b^1 * s_0877^1 * s_0899^1 / Keq_r_0229) / ((1 + s_0446 / kms_s_0446r_0229) * (1 + s_0881 / kms_s_0881r_0229) * (1 + s_0907 / kms_s_0907r_0229) * (1 + s_1434_b / kms_s_1434_br_0229) + (1 + s_0434 / kmp_s_0434r_0229) * (1 + s_0605 / kmp_s_0605r_0229) * (1 + s_0763_b / kmp_s_0763_br_0229) * (1 + s_0877 / kmp_s_0877r_0229) * (1 + s_0899 / kmp_s_0899r_0229) - 1) / intracellular
- function_53(Keq_r_0233, Vmax_r_0233, intracellular, kmp_s_0301r_0233, kmp_s_0400r_0233, kms_s_0446r_0233, kms_s_0881r_0233, s_0301, s_0400, s_0446, s_0881) = Vmax_r_0233 * (1 / kms_s_0446r_0233)^1 * (1 / kms_s_0881r_0233)^1 * (s_0446^1 * s_0881^1 - s_0301^1 * s_0400^1 / Keq_r_0233) / ((1 + s_0446 / kms_s_0446r_0233) * (1 + s_0881 / kms_s_0881r_0233) + (1 + s_0301 / kmp_s_0301r_0233) * (1 + s_0400 / kmp_s_0400r_0233) - 1) / intracellular
- function_54(Keq_r_0235, Vmax_r_0235, intracellular, kmp_s_0185r_0235, kmp_s_0881r_0235, kms_s_0899r_0235, kms_s_1156r_0235, s_0185, s_0881, s_0899, s_1156) = Vmax_r_0235 * (1 / kms_s_0899r_0235)^1 * (1 / kms_s_1156r_0235)^1 * (s_0899^1 * s_1156^1 - s_0185^1 * s_0881^1 / Keq_r_0235) / ((1 + s_0899 / kms_s_0899r_0235) * (1 + s_1156 / kms_s_1156r_0235) + (1 + s_0185 / kmp_s_0185r_0235) * (1 + s_0881 / kmp_s_0881r_0235) - 1) / intracellular
- function_1(Keq_r_0005, Vmax_r_0005, intracellular, kmp_s_0001r_0005, kmp_s_0763_br_0005, kmp_s_1411r_0005, kms_s_1415r_0005, s_0001, s_0763_b, s_1411, s_1415) = Vmax_r_0005 * (1 / kms_s_1415r_0005)^1 * (s_1415^1 - s_0001^1 * s_0763_b^1 * s_1411^1 / Keq_r_0005) / (1 + s_1415 / kms_s_1415r_0005 + (1 + s_0001 / kmp_s_0001r_0005) * (1 + s_0763_b / kmp_s_0763_br_0005) * (1 + s_1411 / kmp_s_1411r_0005) - 1) / intracellular
- function_2(Keq_r_0006, Vmax_r_0006, intracellular, kmp_s_0743r_0006, kmp_s_1434_br_0006, kms_s_0438r_0006, s_0438, s_0743, s_1434_b) = Vmax_r_0006 * (1 / kms_s_0438r_0006)^1 * (s_0438^1 - s_0743^1 * s_1434_b^1 / Keq_r_0006) / (1 + s_0438 / kms_s_0438r_0006 + (1 + s_0743 / kmp_s_0743r_0006) * (1 + s_1434_b / kmp_s_1434_br_0006) - 1) / intracellular
- function_3(Keq_r_0008, Vmax_r_0008, intracellular, kmp_s_0315r_0008, kms_s_0079r_0008, s_0079, s_0315) = Vmax_r_0008 * (1 / kms_s_0079r_0008)^1 * (s_0079^1 - s_0315^1 / Keq_r_0008) / (1 + s_0079 / kms_s_0079r_0008 + 1 + s_0315 / kmp_s_0315r_0008 - 1) / intracellular
- function_4(Keq_r_0009, Vmax_r_0009, intracellular, kmp_s_0514r_0009, kmp_s_0763_br_0009, kmp_s_1215r_0009, kms_s_0083r_0009, kms_s_0386r_0009, s_0083, s_0386, s_0514, s_0763_b, s_1215) = Vmax_r_0009 * (1 / kms_s_0083r_0009)^1 * (1 / kms_s_0386r_0009)^1 * (s_0083^1 * s_0386^1 - s_0514^1 * s_0763_b^4 * s_1215^1 / Keq_r_0009) / ((1 + s_0083 / kms_s_0083r_0009) * (1 + s_0386 / kms_s_0386r_0009) + (1 + s_0514 / kmp_s_0514r_0009) * (1 + s_0763_b / kmp_s_0763_br_0009) * (1 + s_1215 / kmp_s_1215r_0009) - 1) / intracellular
- function_5(Keq_r_0014, Vmax_r_0014, intracellular, kmp_s_0319r_0014, kmp_s_0430r_0014, kms_s_0146r_0014, kms_s_0763_br_0014, kms_s_1434_br_0014, s_0146, s_0319, s_0430, s_0763_b, s_1434_b) = Vmax_r_0014 * (1 / kms_s_0146r_0014)^1 * (1 / kms_s_0763_br_0014)^1 * (1 / kms_s_1434_br_0014)^1 * (s_0146^1 * s_0763_b^1 * s_1434_b^1 - s_0319^1 * s_0430^1 / Keq_r_0014) / ((1 + s_0146 / kms_s_0146r_0014) * (1 + s_0763_b / kms_s_0763_br_0014) * (1 + s_1434_b / kms_s_1434_br_0014) + (1 + s_0319 / kmp_s_0319r_0014) * (1 + s_0430 / kmp_s_0430r_0014) - 1) / intracellular
- function_6(Keq_r_0015, Vmax_r_0015, intracellular, kmp_s_0146r_0015, kmp_s_1091r_0015, kms_s_0145r_0015, kms_s_0763_br_0015, kms_s_1096r_0015, s_0145, s_0146, s_0763_b, s_1091, s_1096) = Vmax_r_0015 * (1 / kms_s_0145r_0015)^1 * (1 / kms_s_0763_br_0015)^1 * (1 / kms_s_1096r_0015)^1 * (s_0145^1 * s_0763_b^1 * s_1096^1 - s_0146^1 * s_1091^1 / Keq_r_0015) / ((1 + s_0145 / kms_s_0145r_0015) * (1 + s_0763_b / kms_s_0763_br_0015) * (1 + s_1096 / kms_s_1096r_0015) + (1 + s_0146 / kmp_s_0146r_0015) * (1 + s_1091 / kmp_s_1091r_0015) - 1) / intracellular
- function_7(Keq_r_0016, Vmax_r_0016, intracellular, kmp_s_0042r_0016, kmp_s_0470r_0016, kms_s_0183r_0016, kms_s_0763_br_0016, kms_s_1277r_0016, s_0042, s_0183, s_0470, s_0763_b, s_1277) = Vmax_r_0016 * (1 / kms_s_0183r_0016)^1 * (1 / kms_s_0763_br_0016)^1 * (1 / kms_s_1277r_0016)^1 * (s_0183^1 * s_0763_b^1 * s_1277^1 - s_0042^1 * s_0470^1 / Keq_r_0016) / ((1 + s_0183 / kms_s_0183r_0016) * (1 + s_0763_b / kms_s_0763_br_0016) * (1 + s_1277 / kms_s_1277r_0016) + (1 + s_0042 / kmp_s_0042r_0016) * (1 + s_0470 / kmp_s_0470r_0016) - 1) / intracellular
- function_8(Keq_r_0018, Vmax_r_0018, intracellular, kmp_s_0185r_0018, kmp_s_0861r_0018, kms_s_0181r_0018, kms_s_0899r_0018, s_0181, s_0185, s_0861, s_0899) = Vmax_r_0018 * (1 / kms_s_0181r_0018)^1 * (1 / kms_s_0899r_0018)^1 * (s_0181^1 * s_0899^1 - s_0185^1 * s_0861^1 / Keq_r_0018) / ((1 + s_0181 / kms_s_0181r_0018) * (1 + s_0899 / kms_s_0899r_0018) + (1 + s_0185 / kmp_s_0185r_0018) * (1 + s_0861 / kmp_s_0861r_0018) - 1) / intracellular
- function_9(Keq_r_0021, Vmax_r_0021, intracellular, kmp_s_0356r_0021, kmp_s_1207r_0021, kms_s_0533r_0021, kms_s_1243r_0021, kms_s_1434_br_0021, s_0356, s_0533, s_1207, s_1243, s_1434_b) = Vmax_r_0021 * (1 / kms_s_0533r_0021)^1 * (1 / kms_s_1243r_0021)^1 * (1 / kms_s_1434_br_0021)^1 * (s_0533^1 * s_1243^1 * s_1434_b^1 - s_0356^1 * s_1207^1 / Keq_r_0021) / ((1 + s_0533 / kms_s_0533r_0021) * (1 + s_1243 / kms_s_1243r_0021) * (1 + s_1434_b / kms_s_1434_br_0021) + (1 + s_0356 / kmp_s_0356r_0021) * (1 + s_1207 / kmp_s_1207r_0021) - 1) / intracellular
- function_10(Keq_r_0025, Vmax_r_0025, intracellular, kmp_s_0170r_0025, kmp_s_1434_br_0025, kms_s_0167r_0025, s_0167, s_0170, s_1434_b) = Vmax_r_0025 * (1 / kms_s_0167r_0025)^1 * (s_0167^1 - s_0170^1 * s_1434_b^1 / Keq_r_0025) / (1 + s_0167 / kms_s_0167r_0025 + (1 + s_0170 / kmp_s_0170r_0025) * (1 + s_1434_b / kmp_s_1434_br_0025) - 1) / intracellular
- function_11(Keq_r_0026, Vmax_r_0026, intracellular, kmp_s_0167r_0026, kmp_s_0514r_0026, kmp_s_0763_br_0026, kms_s_0238r_0026, kms_s_0380r_0026, kms_s_1434_br_0026, s_0167, s_0238, s_0380, s_0514, s_0763_b, s_1434_b) = Vmax_r_0026 * (1 / kms_s_0238r_0026)^1 * (1 / kms_s_0380r_0026)^1 * (1 / kms_s_1434_br_0026)^1 * (s_0238^1 * s_0380^1 * s_1434_b^1 - s_0167^1 * s_0514^1 * s_0763_b^1 / Keq_r_0026) / ((1 + s_0238 / kms_s_0238r_0026) * (1 + s_0380 / kms_s_0380r_0026) * (1 + s_1434_b / kms_s_1434_br_0026) + (1 + s_0167 / kmp_s_0167r_0026) * (1 + s_0514 / kmp_s_0514r_0026) * (1 + s_0763_b / kmp_s_0763_br_0026) - 1) / intracellular
- function_12(Keq_r_0029, Vmax_r_0029, intracellular, kmp_s_0468r_0029, kmp_s_1434_br_0029, kms_s_0798r_0029, s_0468, s_0798, s_1434_b) = Vmax_r_0029 * (1 / kms_s_0798r_0029)^1 * (s_0798^1 - s_0468^1 * s_1434_b^1 / Keq_r_0029) / (1 + s_0798 / kms_s_0798r_0029 + (1 + s_0468 / kmp_s_0468r_0029) * (1 + s_1434_b / kmp_s_1434_br_0029) - 1) / intracellular
- function_13(Keq_r_0031, Vmax_r_0031, intracellular, kmp_s_0297r_0031, kmp_s_0470r_0031, kms_s_0010r_0031, kms_s_0763_br_0031, s_0010, s_0297, s_0470, s_0763_b) = Vmax_r_0031 * (1 / kms_s_0010r_0031)^1 * (1 / kms_s_0763_br_0031)^1 * (s_0010^1 * s_0763_b^1 - s_0297^1 * s_0470^1 / Keq_r_0031) / ((1 + s_0010 / kms_s_0010r_0031) * (1 + s_0763_b / kms_s_0763_br_0031) + (1 + s_0297 / kmp_s_0297r_0031) * (1 + s_0470 / kmp_s_0470r_0031) - 1) / intracellular
- function_14(Keq_r_0034, Vmax_r_0034, intracellular, kmp_s_0434r_0034, kmp_s_1207r_0034, kms_s_0397r_0034, kms_s_1434_br_0034, s_0397, s_0434, s_1207, s_1434_b) = Vmax_r_0034 * (1 / kms_s_0397r_0034)^1 * (1 / kms_s_1434_br_0034)^1 * (s_0397^1 * s_1434_b^1 - s_0434^1 * s_1207^1 / Keq_r_0034) / ((1 + s_0397 / kms_s_0397r_0034) * (1 + s_1434_b / kms_s_1434_br_0034) + (1 + s_0434 / kmp_s_0434r_0034) * (1 + s_1207 / kmp_s_1207r_0034) - 1) / intracellular
- function_15(Keq_r_0040, Vmax_r_0040, intracellular, kmp_s_0163r_0040, kmp_s_0689r_0040, kmp_s_0763_br_0040, kms_s_0557r_0040, s_0163, s_0557, s_0689, s_0763_b) = Vmax_r_0040 * (1 / kms_s_0557r_0040)^1 * (s_0557^1 - s_0163^1 * s_0689^1 * s_0763_b^1 / Keq_r_0040) / (1 + s_0557 / kms_s_0557r_0040 + (1 + s_0163 / kmp_s_0163r_0040) * (1 + s_0689 / kmp_s_0689r_0040) * (1 + s_0763_b / kmp_s_0763_br_0040) - 1) / intracellular
- function_16(Keq_r_0042, Vmax_r_0042, intracellular, kmp_s_0217r_0042, kmp_s_1434_br_0042, kms_s_0216r_0042, s_0216, s_0217, s_1434_b) = Vmax_r_0042 * (1 / kms_s_0216r_0042)^1 * (s_0216^1 - s_0217^1 * s_1434_b^1 / Keq_r_0042) / (1 + s_0216 / kms_s_0216r_0042 + (1 + s_0217 / kmp_s_0217r_0042) * (1 + s_1434_b / kmp_s_1434_br_0042) - 1) / intracellular
- function_17(Keq_r_0043, Vmax_r_0043, intracellular, kmp_s_0216r_0043, kmp_s_1207r_0043, kms_s_0356r_0043, s_0216, s_0356, s_1207) = Vmax_r_0043 * (1 / kms_s_0356r_0043)^1 * (s_0356^1 - s_0216^1 * s_1207^1 / Keq_r_0043) / (1 + s_0356 / kms_s_0356r_0043 + (1 + s_0216 / kmp_s_0216r_0043) * (1 + s_1207 / kmp_s_1207r_0043) - 1) / intracellular
- function_18(Keq_r_0044, Vmax_r_0044, intracellular, kmp_s_1091r_0044, kmp_s_1325r_0044, kms_s_0218r_0044, kms_s_0763_br_0044, kms_s_1096r_0044, s_0218, s_0763_b, s_1091, s_1096, s_1325) = Vmax_r_0044 * (1 / kms_s_0218r_0044)^1 * (1 / kms_s_0763_br_0044)^2 * (1 / kms_s_1096r_0044)^1 * (s_0218^1 * s_0763_b^2 * s_1096^1 - s_1091^1 * s_1325^1 / Keq_r_0044) / ((1 + s_0218 / kms_s_0218r_0044) * (1 + s_0763_b / kms_s_0763_br_0044) * (1 + s_1096 / kms_s_1096r_0044) + (1 + s_1091 / kmp_s_1091r_0044) * (1 + s_1325 / kmp_s_1325r_0044) - 1) / intracellular
- function_19(Keq_r_0057, Vmax_r_0057, intracellular, kmp_s_0046r_0057, kmp_s_1082r_0057, kms_s_0247r_0057, kms_s_0763_br_0057, kms_s_1087r_0057, s_0046, s_0247, s_0763_b, s_1082, s_1087) = Vmax_r_0057 * (1 / kms_s_0247r_0057)^1 * (1 / kms_s_0763_br_0057)^1 * (1 / kms_s_1087r_0057)^1 * (s_0247^1 * s_0763_b^1 * s_1087^1 - s_0046^1 * s_1082^1 / Keq_r_0057) / ((1 + s_0247 / kms_s_0247r_0057) * (1 + s_0763_b / kms_s_0763_br_0057) * (1 + s_1087 / kms_s_1087r_0057) + (1 + s_0046 / kmp_s_0046r_0057) * (1 + s_1082 / kmp_s_1082r_0057) - 1) / intracellular
- function_20(Keq_r_0058, Vmax_r_0058, intracellular, kmp_s_0052r_0058, kmp_s_1082r_0058, kms_s_0257r_0058, kms_s_0763_br_0058, kms_s_1087r_0058, s_0052, s_0257, s_0763_b, s_1082, s_1087) = Vmax_r_0058 * (1 / kms_s_0257r_0058)^1 * (1 / kms_s_0763_br_0058)^1 * (1 / kms_s_1087r_0058)^1 * (s_0257^1 * s_0763_b^1 * s_1087^1 - s_0052^1 * s_1082^1 / Keq_r_0058) / ((1 + s_0257 / kms_s_0257r_0058) * (1 + s_0763_b / kms_s_0763_br_0058) * (1 + s_1087 / kms_s_1087r_0058) + (1 + s_0052 / kmp_s_0052r_0058) * (1 + s_1082 / kmp_s_1082r_0058) - 1) / intracellular
- function_21(Keq_r_0059, Vmax_r_0059, intracellular, kmp_s_0234r_0059, kmp_s_1082r_0059, kms_s_0254r_0059, kms_s_0763_br_0059, kms_s_1087r_0059, s_0234, s_0254, s_0763_b, s_1082, s_1087) = Vmax_r_0059 * (1 / kms_s_0254r_0059)^1 * (1 / kms_s_0763_br_0059)^1 * (1 / kms_s_1087r_0059)^1 * (s_0254^1 * s_0763_b^1 * s_1087^1 - s_0234^1 * s_1082^1 / Keq_r_0059) / ((1 + s_0254 / kms_s_0254r_0059) * (1 + s_0763_b / kms_s_0763_br_0059) * (1 + s_1087 / kms_s_1087r_0059) + (1 + s_0234 / kmp_s_0234r_0059) * (1 + s_1082 / kmp_s_1082r_0059) - 1) / intracellular
- function_22(Keq_r_0060, Vmax_r_0060, intracellular, kmp_s_0055r_0060, kmp_s_1082r_0060, kms_s_0261r_0060, kms_s_0763_br_0060, kms_s_1087r_0060, s_0055, s_0261, s_0763_b, s_1082, s_1087) = Vmax_r_0060 * (1 / kms_s_0261r_0060)^1 * (1 / kms_s_0763_br_0060)^1 * (1 / kms_s_1087r_0060)^1 * (s_0261^1 * s_0763_b^1 * s_1087^1 - s_0055^1 * s_1082^1 / Keq_r_0060) / ((1 + s_0261 / kms_s_0261r_0060) * (1 + s_0763_b / kms_s_0763_br_0060) * (1 + s_1087 / kms_s_1087r_0060) + (1 + s_0055 / kmp_s_0055r_0060) * (1 + s_1082 / kmp_s_1082r_0060) - 1) / intracellular
- function_23(Keq_r_0063, Vmax_r_0063, intracellular, kmp_s_0008r_0063, kms_s_0170r_0063, kms_s_1434_br_0063, s_0008, s_0170, s_1434_b) = Vmax_r_0063 * (1 / kms_s_0170r_0063)^1 * (1 / kms_s_1434_br_0063)^1 * (s_0170^1 * s_1434_b^1 - s_0008^1 / Keq_r_0063) / ((1 + s_0170 / kms_s_0170r_0063) * (1 + s_1434_b / kms_s_1434_br_0063) + 1 + s_0008 / kmp_s_0008r_0063 - 1) / intracellular
- function_24(Keq_r_0064, Vmax_r_0064, intracellular, kmp_s_0010r_0064, kmp_s_0763_br_0064, kmp_s_1087r_0064, kms_s_0008r_0064, kms_s_1082r_0064, s_0008, s_0010, s_0763_b, s_1082, s_1087) = Vmax_r_0064 * (1 / kms_s_0008r_0064)^1 * (1 / kms_s_1082r_0064)^1 * (s_0008^1 * s_1082^1 - s_0010^1 * s_0763_b^1 * s_1087^1 / Keq_r_0064) / ((1 + s_0008 / kms_s_0008r_0064) * (1 + s_1082 / kms_s_1082r_0064) + (1 + s_0010 / kmp_s_0010r_0064) * (1 + s_0763_b / kmp_s_0763_br_0064) * (1 + s_1087 / kmp_s_1087r_0064) - 1) / intracellular
- function_25(Keq_r_0068, Vmax_r_0068, intracellular, kmp_s_0330r_0068, kmp_s_1207r_0068, kms_s_0267r_0068, kms_s_1243r_0068, s_0267, s_0330, s_1207, s_1243) = Vmax_r_0068 * (1 / kms_s_0267r_0068)^1 * (1 / kms_s_1243r_0068)^1 * (s_0267^1 * s_1243^1 - s_0330^1 * s_1207^1 / Keq_r_0068) / ((1 + s_0267 / kms_s_0267r_0068) * (1 + s_1243 / kms_s_1243r_0068) + (1 + s_0330 / kmp_s_0330r_0068) * (1 + s_1207 / kmp_s_1207r_0068) - 1) / intracellular
- function_26(Keq_r_0093, Vmax_r_0093, intracellular, kmp_s_0328r_0093, kmp_s_1091r_0093, kms_s_0307r_0093, kms_s_0763_br_0093, kms_s_1096r_0093, s_0307, s_0328, s_0763_b, s_1091, s_1096) = Vmax_r_0093 * (1 / kms_s_0307r_0093)^1 * (1 / kms_s_0763_br_0093)^2 * (1 / kms_s_1096r_0093)^1 * (s_0307^1 * s_0763_b^2 * s_1096^1 - s_0328^1 * s_1091^1 / Keq_r_0093) / ((1 + s_0307 / kms_s_0307r_0093) * (1 + s_0763_b / kms_s_0763_br_0093) * (1 + s_1096 / kms_s_1096r_0093) + (1 + s_0328 / kmp_s_0328r_0093) * (1 + s_1091 / kmp_s_1091r_0093) - 1) / intracellular
- function_27(Keq_r_0111, Vmax_r_0111, intracellular, kmp_s_0018r_0111, kmp_s_1091r_0111, kms_s_0150r_0111, kms_s_0763_br_0111, kms_s_1096r_0111, s_0018, s_0150, s_0763_b, s_1091, s_1096) = Vmax_r_0111 * (1 / kms_s_0150r_0111)^1 * (1 / kms_s_0763_br_0111)^1 * (1 / kms_s_1096r_0111)^1 * (s_0150^1 * s_0763_b^1 * s_1096^1 - s_0018^1 * s_1091^1 / Keq_r_0111) / ((1 + s_0150 / kms_s_0150r_0111) * (1 + s_0763_b / kms_s_0763_br_0111) * (1 + s_1096 / kms_s_1096r_0111) + (1 + s_0018 / kmp_s_0018r_0111) * (1 + s_1091 / kmp_s_1091r_0111) - 1) / intracellular
- function_28(Keq_r_0112, Vmax_r_0112, intracellular, kmp_s_0150r_0112, kmp_s_0470r_0112, kms_s_0763_br_0112, kms_s_1277r_0112, s_0150, s_0470, s_0763_b, s_1277) = Vmax_r_0112 * (1 / kms_s_0763_br_0112)^1 * (1 / kms_s_1277r_0112)^2 * (s_0763_b^1 * s_1277^2 - s_0150^1 * s_0470^1 / Keq_r_0112) / ((1 + s_0763_b / kms_s_0763_br_0112) * (1 + s_1277 / kms_s_1277r_0112) + (1 + s_0150 / kmp_s_0150r_0112) * (1 + s_0470 / kmp_s_0470r_0112) - 1) / intracellular
- function_29(Keq_r_0118, Vmax_r_0118, intracellular, kmp_s_0374r_0118, kmp_s_0514r_0118, kms_s_0380r_0118, s_0374, s_0380, s_0514) = Vmax_r_0118 * (1 / kms_s_0380r_0118)^2 * (s_0380^2 - s_0374^1 * s_0514^1 / Keq_r_0118) / (1 + s_0380 / kms_s_0380r_0118 + (1 + s_0374 / kmp_s_0374r_0118) * (1 + s_0514 / kmp_s_0514r_0118) - 1) / intracellular
- function_30(Keq_r_0123, Vmax_r_0123, intracellular, kmp_s_0400r_0123, kmp_s_0763_br_0123, kmp_s_1005r_0123, kmp_s_1207r_0123, kms_s_0380r_0123, kms_s_0446r_0123, kms_s_0458r_0123, s_0380, s_0400, s_0446, s_0458, s_0763_b, s_1005, s_1207) = Vmax_r_0123 * (1 / kms_s_0380r_0123)^1 * (1 / kms_s_0446r_0123)^1 * (1 / kms_s_0458r_0123)^1 * (s_0380^1 * s_0446^1 * s_0458^1 - s_0400^1 * s_0763_b^1 * s_1005^1 * s_1207^1 / Keq_r_0123) / ((1 + s_0380 / kms_s_0380r_0123) * (1 + s_0446 / kms_s_0446r_0123) * (1 + s_0458 / kms_s_0458r_0123) + (1 + s_0400 / kmp_s_0400r_0123) * (1 + s_0763_b / kmp_s_0763_br_0123) * (1 + s_1005 / kmp_s_1005r_0123) * (1 + s_1207 / kmp_s_1207r_0123) - 1) / intracellular
- function_31(Keq_r_0125, Vmax_r_0125, intracellular, kmp_s_0380r_0125, kmp_s_1434_br_0125, kms_s_0369r_0125, kms_s_0514r_0125, kms_s_0763_br_0125, s_0369, s_0380, s_0514, s_0763_b, s_1434_b) = Vmax_r_0125 * (1 / kms_s_0369r_0125)^1 * (1 / kms_s_0514r_0125)^1 * (1 / kms_s_0763_br_0125)^1 * (s_0369^1 * s_0514^1 * s_0763_b^1 - s_0380^1 * s_1434_b^1 / Keq_r_0125) / ((1 + s_0369 / kms_s_0369r_0125) * (1 + s_0514 / kms_s_0514r_0125) * (1 + s_0763_b / kms_s_0763_br_0125) + (1 + s_0380 / kmp_s_0380r_0125) * (1 + s_1434_b / kmp_s_1434_br_0125) - 1) / intracellular
- function_32(Keq_r_0127, Vmax_r_0127, intracellular, kmp_s_0369r_0127, kmp_s_0446r_0127, kmp_s_0514r_0127, kms_s_0380r_0127, kms_s_0434r_0127, kms_s_0605r_0127, s_0369, s_0380, s_0434, s_0446, s_0514, s_0605) = Vmax_r_0127 * (1 / kms_s_0380r_0127)^1 * (1 / kms_s_0434r_0127)^1 * (1 / kms_s_0605r_0127)^1 * (s_0380^1 * s_0434^1 * s_0605^1 - s_0369^1 * s_0446^1 * s_0514^1 / Keq_r_0127) / ((1 + s_0380 / kms_s_0380r_0127) * (1 + s_0434 / kms_s_0434r_0127) * (1 + s_0605 / kms_s_0605r_0127) + (1 + s_0369 / kmp_s_0369r_0127) * (1 + s_0446 / kmp_s_0446r_0127) * (1 + s_0514 / kmp_s_0514r_0127) - 1) / intracellular
- function_117(Keq_r_0465, Vmax_r_0465, intracellular, kmp_s_0470r_0465, kmp_s_0514r_0465, kmp_s_1044r_0465, kmp_s_1091r_0465, kmp_s_1434_br_0465, kms_s_0763_br_0465, kms_s_0977r_0465, kms_s_1005r_0465, kms_s_1096r_0465, s_0470, s_0514, s_0763_b, s_0977, s_1005, s_1044, s_1091, s_1096, s_1434_b) = Vmax_r_0465 * (1 / kms_s_0763_br_0465)^3 * (1 / kms_s_0977r_0465)^1 * (1 / kms_s_1005r_0465)^1 * (1 / kms_s_1096r_0465)^2 * (s_0763_b^3 * s_0977^1 * s_1005^1 * s_1096^2 - s_0470^1 * s_0514^1 * s_1044^1 * s_1091^2 * s_1434_b^1 / Keq_r_0465) / ((1 + s_0763_b / kms_s_0763_br_0465) * (1 + s_0977 / kms_s_0977r_0465) * (1 + s_1005 / kms_s_1005r_0465) * (1 + s_1096 / kms_s_1096r_0465) + (1 + s_0470 / kmp_s_0470r_0465) * (1 + s_0514 / kmp_s_0514r_0465) * (1 + s_1044 / kmp_s_1044r_0465) * (1 + s_1091 / kmp_s_1091r_0465) * (1 + s_1434_b / kmp_s_1434_br_0465) - 1) / intracellular
- function_118(Keq_r_0466, Vmax_r_0466, intracellular, kmp_s_0470r_0466, kmp_s_0514r_0466, kmp_s_1091r_0466, kmp_s_1187r_0466, kmp_s_1434_br_0466, kms_s_0763_br_0466, kms_s_1005r_0466, kms_s_1044r_0466, kms_s_1096r_0466, s_0470, s_0514, s_0763_b, s_1005, s_1044, s_1091, s_1096, s_1187, s_1434_b) = Vmax_r_0466 * (1 / kms_s_0763_br_0466)^3 * (1 / kms_s_1005r_0466)^1 * (1 / kms_s_1044r_0466)^1 * (1 / kms_s_1096r_0466)^2 * (s_0763_b^3 * s_1005^1 * s_1044^1 * s_1096^2 - s_0470^1 * s_0514^1 * s_1091^2 * s_1187^1 * s_1434_b^1 / Keq_r_0466) / ((1 + s_0763_b / kms_s_0763_br_0466) * (1 + s_1005 / kms_s_1005r_0466) * (1 + s_1044 / kms_s_1044r_0466) * (1 + s_1096 / kms_s_1096r_0466) + (1 + s_0470 / kmp_s_0470r_0466) * (1 + s_0514 / kmp_s_0514r_0466) * (1 + s_1091 / kmp_s_1091r_0466) * (1 + s_1187 / kmp_s_1187r_0466) * (1 + s_1434_b / kmp_s_1434_br_0466) - 1) / intracellular

This is Stanford2013 - Kinetic model of yeast metabolic network (standard) (BioModels BIOMD0000000496).

Organism: Saccharomyces cerevisiae
Publication: PMID 24324546
Annotated as: GO:0008152, GO:1901576

Stanford2013 - Kinetic model of yeast metabolic network (standard)
Large-scale model construction based on a logical layering of data such as reaction fluxes, metabolite concentrations, and kinetic constants.
This model is described in the article:
Systematic construction of kinetic models from genome-scale metabolic networks.
Stanford NJ, Lubitz T, Smallbone K, Klipp E, Mendes P, Liebermeister W.
PLoS ONE 2013; 8(11): e79195
Abstract:
The quantitative effects of environmental and genetic perturbations on metabolism can be studied in silico using kinetic models. We present a strategy for large-scale model construction based on a logical layering of data such as reaction fluxes, metabolite concentrations, and kinetic constants. The resulting models contain realistic standard rate laws and plausible parameters, adhere to the laws of thermodynamics, and reproduce a predefined steady state. These features have not been simultaneously achieved by previous workflows. We demonstrate the advantages and limitations of the workflow by translating the yeast consensus metabolic network into a kinetic model. Despite crudely selected data, the model shows realistic control behaviour, a stable dynamic, and realistic response to perturbations in extracellular glucose concentrations. The paper concludes by outlining how new data can continuously be fed into the workflow and how iterative model building can assist in directing experiments.
[corrections made to the model compared to the paper, optional] (part 12 of 16)